Ortholog: Ruegeria phage exonuclease
KEGG ortholog K27366
